argR regulon
Escherichia coli K-12 MG1655, CoryneRegNet 7

Regulator gene: b3237, DNA-binding transcriptional dual regulator ArgR

Activated targets (5):
Operon starting at b1748
  - astC (b1748), succinylornithine transaminase: site AGTGCATAAACGGCGGAG and CAAGGAGTTATAACCAAA and TATGCATTTAAAGTGCAT and AGTGAATACGTTTGCGAT, experimental (RegulonDB)
  - astE (b1744), succinylglutamate desuccinylase: experimental (RegulonDB)
  - astA (b1747), arginine N-succinyltransferase: experimental (RegulonDB)
  - astB (b1745), N-succinylarginine dihydrolase: experimental (RegulonDB)
  - astD (b1746), aldehyde dehydrogenase: experimental (RegulonDB)

Repressed targets (28):
- argA (b2818), N-acetylglutamate synthase: site ACAGAATAAAAATACACT and TTCGAATAATCATGCAAA, experimental (RegulonDB)
- argF (b0273), ornithine carbamoyltransferase ArgF: site ATTGAATTAAAATTCACT and TATGTGTAATTATTCATT, experimental (RegulonDB)
Operon starting at b0032
  - carA (b0032), carbamoyl-phosphate synthetase small subunit: site TGTGAATTAATATGCAAA and AGTGAGTGAATATTCTCT, experimental (RegulonDB)
  - carB (b0033), carbamoyl-phosphate synthetase large subunit: experimental (RegulonDB)
Operon starting at b3170
  - rbfA (b3167), 30S ribosome binding factor: experimental (RegulonDB)
  - pnp (b3164), polynucleotide phosphorylase: experimental (RegulonDB)
  - infB (b3168), translation initiation factor IF-2beta': experimental (RegulonDB)
  - rimP (b3170), ribosome maturation factor RimP: site ACTGGATATTCATTCACA and AATGAGTTTTCATTTAAT and ACTGAATTTTTATGCAAA, experimental (RegulonDB)
  - rpsO (b3165), 30S ribosomal subunit protein S15: experimental (RegulonDB)
  - nusA (b3169), transcription termination/antitermination protein NusA: experimental (RegulonDB)
  - truB (b3166), tRNA pseudouridine(55) synthase: experimental (RegulonDB)
Operon starting at b3958
  - argH (b3960), argininosuccinate lyase: experimental (RegulonDB)
  - argB (b3959), acetylglutamate kinase: experimental (RegulonDB)
  - argC (b3958), N-acetylglutamylphosphate reductase: site CTGCATGAATATTGATAC and AGTGTATTTTTATTCATA, experimental (RegulonDB)
Operon starting at b3212
  - gltF (b3214), periplasmic protein GltF: experimental (RegulonDB)
  - gltB (b3212), glutamate synthase subunit GltB: site ACCGAAATTTCATGCATA and ACTGCATAATCAATCAAA, experimental (RegulonDB)
  - gltD (b3213), glutamate synthase subunit GltD: experimental (RegulonDB)
- artJ (b0860), L-arginine ABC transporter periplasmic binding protein: site AGTGAATTTATATGCAAT and CATGATTAAATAATTTAA, experimental (RegulonDB)
- lysO (b0874), L-lysine/thialysine exporter: site GACGAGTAAAGTTGCAAT and AAGGAAATGTTATGCATA, experimental (RegulonDB)
Operon starting at b0864
  - artQ (b0862), L-arginine ABC transporter membrane subunit ArtQ: experimental (RegulonDB)
  - artP (b0864), L-arginine ABC transporter ATP binding subunit: site ACAGAATAATTATGCAAT and TCTGCTTTAAAAGTTAAA, experimental (RegulonDB)
  - artI (b0863), putative ABC transporter periplasmic binding protein ArtI: experimental (RegulonDB)
  - artM (b0861), L-arginine ABC transporter membrane subunit ArtM: experimental (RegulonDB)
- argD (b3359), N-acetylornithine aminotransferase/N-succinyldiaminopimelate aminotransferase: site TATGCATAAAAAATCACT and TGTGAAATTATAACCACA, experimental (RegulonDB)
- argR (b3237), DNA-binding transcriptional dual regulator ArgR: site TATGCACAATAATGTTGT and TTTGCATAAAAATTCATC, experimental (RegulonDB)
- argG (b3172), argininosuccinate synthetase: site TGTGAATGAATATCCAGT and ATTAAATGAAAACTCATT and TTTGCATAAAAATTCAGT, experimental (RegulonDB)
- argE (b3957), acetylornithine deacetylase: site GTATCAATATTCATGCAG and TATGAATAAAAATACACT, experimental (RegulonDB)
- argI (b4254), ornithine carbamoyltransferase ArgI: site TATGGATGATTATTCATT and AATGAATTAAAATTCAAT, experimental (RegulonDB)
